Pathway figure: Model of rotavirus-induced diarrhea
Paper: Pathogenesis of Intestinal and Systemic Rotavirus Infection. Robert F. Ramig. J Virol. 2004 Oct;78(19):10213-10220. PMC516399, F1

Caption: Model of rotavirus-induced diarrhea. Panel A depicts events in the infected epithelium. For clarity, not all events are shown in each cell. The following processes are shown in order from left to right across the four cells. (i) The initial cell is infected by luminal virus, with virus entry and uncoating, formation of a viroplasm (Vi), and the release of virus and viral proteins. NSP4 (red triangles) may be released via a nonclassical secretory pathway. Intracellular NSP4 also induces release of Ca2+ from the internal stores, primarily the endo-plasmic reticulum (blue), increasing [Ca2+]i. (ii) A cell is secondarily infected after virus release from the initial cell. NSP4 produced by the infection disrupts the tight junctions, allowing paracellular flow of water and electrolytes (green arrow). (iii) NSP4 binds to a specific receptor on a cell and triggers a signaling cascade through PLC and IP3 that results in release of Ca2+ and an increase in [Ca2+]i. Intracellular expression of NSP4 does not stimulate PLC. The increase in [Ca2+]i acts to disrupt the microvillar cytoskeleton. (iv) The brown cell represents a crypt cell. It can be acted on directly by NSP4, or NSP4 can stimulate the ENS, which in turn signals an increase in [Ca2+]i that induces Cl− secretion. Panel B shows the normal architecture of the small intestine, with the circulatory system removed for clarity. This panel emphasizes the ENS and its ganglia in the different submucosal levels. (Panel B is adapted from reference , with the permission of M. D. Gershon and the publisher.) Panel C shows a reflex arc in the ENS that can receive signals from the villus epithelium and activate the crypt epithelium. (Adapted from reference , with the permission of L. Svensson and the publisher.) Inset 1 shows a whole mount of an adult mouse small intestinal villus, stained with antibody to protein gene product 9.5 to reveal the rich innervation (yellow stain). (Inset 1 is used by courtesy of R. O. Heuckeroth and with permission.) Inset 2 shows that infected villus enterocytes may stimulate the ENS by the basolateral release of NSP4 or other effector molecules. (Inset 2 is adapted from reference with permission of L. Svensson and the publisher.)
